INORGANIC_SOLUTE_COTRANSPORTERS_FE(II)_TRANSPORTER_ISOLOG_FAMILY
Arabidopsis thaliana, PlantGSEA

Inorganic Solute Cotransporters ,Fe(II) transporter isolog family

Collection: other

Genes (11):
IRT1, IRT2, IRT3, ZIP1, ZIP10, ZIP12, ZIP3, ZIP4, ZIP5, ZIP6, ZIP9
